tris(2-butoxyethyl) phosphate
Larus argentatus, Comparative Toxicogenomics Database, MeSH C013320

Effects on cell and tissue processes:
- tris(2-butoxyethyl) phosphate results in decreased cell population proliferation, in Embryonic Structures, Hepatocytes, Cells, Cultured (PMID 24273086)
